Curated chemical-gene interactions, Comparative Toxicogenomics Database
Organism: Oncorhynchus mykiss

The compound results in decreased activity of protein:
- CAT, MPO (PMID 33050807)

Effects on cell and tissue processes:
- the compound results in decreased aryldialkylphosphatase activity, in Blood (PMID 33050807)
- the compound results in decreased arylesterase activity, in Blood (PMID 33050807)
- the compound results in increased detection of oxidative stress, in Blood (PMID 33050807)
- [the compound results in increased detection of oxidative stress] which results in increased abundance of Malondialdehyde, in Blood (PMID 33050807)
- the compound results in increased DNA modification, in Erythrocytes (PMID 33050807)
- [the compound results in increased DNA modification] which results in increased abundance of 8-Hydroxy-2'-Deoxyguanosine, in Erythrocytes (PMID 33050807)
- the compound results in decreased glutathione peroxidase activity, in Blood (PMID 33050807)
- the compound results in increased micronucleus organization, in Erythrocytes (PMID 33050807)
- the compound results in decreased superoxide dismutase activity, in Blood (PMID 33050807)

Compound: fipronil (MeSH C082360)
